Pathway figure: Targeting senescent cells to attenuate cardiovascular disease progression
Paper: Targeting senescent cells to attenuate cardiovascular disease progression. Ping Song, et al. Ageing Res Rev. ;60:101072-101072. PMC7263313, F4
Text mining of the figure suggests these Homo sapiens genes: TREX1, DNASE2, CGAS

Caption: Possible roles of cGAS-STING pathway in cardiovascular cell senescence. ⊥, inhibits. For definitions of other abbreviations, please see the main text.
